Casein Kinase-1-Alpha Inhibitor (D4476) Sensitizes Microsatellite Instable Colorectal Cancer Cells to 5-Fluorouracil via Authophagy Flux Inhibition
Casein Kinase-1-Alpha Inhibitor (D4476) Sensitizes Microsatellite Instable Colorectal Cancer Cells to 5-Fluorouracil via Authophagy Flux Inhibition. Morvarid Siri, et al. Arch Immunol Ther Exp (Warsz). 2021;69(1):26. PMC8449776, F7

Schematic representation of main multi-target effects of combination D4476 and 5-FU at the sub-cellular level. The combination of both drugs affects the Wnt/β-catenin pathway through the inhibition of CKIα, by autophagic flux upregulation (when compared to 5-FU alone), and by ABCG2 transporter downregulation

Possible Mus musculus genes, matched automatically to the figure's text: Ctnnb1, Myc, Abcg2
